MNXR163903: reaction in the MetaNetX namespace

Reaction: heme b + a reduced flavin + O2 = an oxidized flavin + alpha-hydroxyheme + H2O
Not balanced or not checked.
Compounds:
- heme b (MNXM249; chebi:60344), C34H30FeN4O4, charge -2, SMILES C=CC1=C(C)C2=CC3=C(C=C)C(C)=C4C=C5C(C)=C(CCC(=O)[O-])C6=[N+]5[Fe-2]5(N7C(=CC1=[N+]25)C(C)=C(CCC(=O)[O-])C7=C6)N43
- a reduced flavin (MNXM728238; chebi:62787), C12H11N4O2*, charge 0, SMILES [*]N1C2=CC(C)=C(C)C=C2NC2=C1NC(=O)NC2=O
- O2 (MNXM735438; chebi:15379), O2, charge 0, SMILES O=O
- an oxidized flavin (MNXM729100; chebi:60531), C12H8N4O2*, charge -1, SMILES [*]N1C2=CC(C)=C(C)C=C2N=C2C(=O)[N-]C(=O)N=C21
- alpha-hydroxyheme (MNXM818358; metacycM:CPD-19720), C34H30FeN4O5, charge -2, SMILES C=CC1=C(C)C2=C(O)C3=C(C=C)C(C)=C4C=C5C(C)=C(CCC(=O)[O-])C6=[N+]5[Fe-2]5(N7C(=CC1=[N+]25)C(C)=C(CCC(=O)[O-])C7=C6)N43
- H2O (WATER; mnx:WATER), H2O, charge 0, SMILES [H]O[H]

The same reaction in each source database:
- MetaCyc RXN-18341: protoheme + dioxygen + a reduced [NADPH-hemoprotein reductase] => alpha-hydroxyheme + H2O + an oxidized [NADPH-hemoprotein reductase]
